Stepwise phosphorylation of p65 promotes NFKB activation and NK cell responses during target cell recognition
Stepwise phosphorylation of p65 promotes NF-κB activation and NK cell responses during target cell recognition. Hyung-Joon Kwon, et al. Nat Commun. 2016;7:11686. PMC4894962, F8

NF-κB activation in NK cells required the coordinated engagement of coactivation receptors, such as 2B4 and NKG2D or 2B4 and DNAM-1. This combination was required to provide complementary and independent signals leading to Vav1-dependent synergistic signalling involving PLC-γ2 and Erk. Further, signals from synergizing receptors converged on NF-κB p65 subunit through selective phosphorylation of p65 serine residues, particularly at serine 276 via Vav1-Erk and at serine 536 via PI3K-Akt pathway, which was crucial to optimal activation of NF-κB. The requisite PI3K-Akt signal was primarily mediated by the engagement of NKG2D or DNAM-1, which recognizes ligands induced by cellular stress. Vav1 controlled downstream p65 phosphorylation and NF-κB activation, suggesting that distinct signalling checkpoints at the level of Vav1 and p65 regulate NF-κB activation. In support, Vav1-dependent synergistic signalling was required for the phosphorylation of p65 at serine 536 by Akt pathway, which was evident in SAP-deficient XLP1 NK cells following coactivation, which exhibited impaired p65 phosphorylation, nuclear translocation, NF-κB activation and downstream NF-κB-dependent functions.

Candidate Homo sapiens genes, from OCR of the figure and alias matching: MAPK3, MAPK1, VAV1, PIK3R6, PIK3R5, PIK3CD, CD226, HCST, LCP2, AKT2, PIK3R4, NFKB1, KLRK1, PIK3CG, CD244, PIK3CA, PIK3CB, AKT1, AKT3, PIK3R3
